Assimilatory sulfate reduction, plants, sulfate => H2S
KEGG module M00987
Class: Pathway modules > Energy metabolism > Sulfur metabolism

Reaction steps:
(1) Sulfate => Adenylyl sulfate. ATP + Sulfate <=> Diphosphate + Adenylyl sulfate (R00529, EC 2.7.7.4); catalysed by 3'-phosphoadenosine 5'-phosphosulfate synthase (PAPSS, K13811). Genes: human PAPSS2, PAPSS1; Arabidopsis APS2, APS1, APS3, APS4.
(2) Adenylyl sulfate => Sulfite. AMP + Sulfite + Glutathione disulfide <=> Adenylyl sulfate + 2 Glutathione (R05717, EC 1.8.4.9); catalysed by adenylyl-sulfate reductase (glutathione) (APR, K05907). Genes: Arabidopsis APR2, APR1, APR3.
(3) Sulfite => Hydrogen sulfide. Hydrogen sulfide + 6 Oxidized ferredoxin + 3 H2O <=> Sulfite + 6 Reduced ferredoxin + 6 H+ (R00859, EC 1.8.7.1); catalysed by sulfite reductase (ferredoxin) (sir, K00392). Genes: Arabidopsis SIR.

Required orthologs, block by block:
(1) 3'-phosphoadenosine 5'-phosphosulfate synthase (PAPSS, K13811)
(2) adenylyl-sulfate reductase (glutathione) (APR, K05907)
(3) sulfite reductase (ferredoxin) (sir, K00392)

Logical definition:
K13811 K05907 K00392

Organisms with the complete set:
167 genomes: Plants 167
Including Arabidopsis thaliana (thale cress)

Pathways:
Sulfur metabolism (map00920)
Metabolic pathways (map01100)
Sulfur cycle (map01320)

References:
Takahashi H. Regulation of sulfate transport and assimilation in plants. Int Rev Cell Mol Biol 281:129-59 (2010) doi:10.1016/S1937-6448(10)81004-4
Khan MS et al. Sulfite reductase defines a newly discovered bottleneck for assimilatory sulfate reduction and is essential for growth and development in Arabidopsis thaliana. Plant Cell 22:1216-31 (2010) doi:10.1105/tpc.110.074088
